Equation: cytidine(1920) in 23S rRNA + S-adenosyl-L-methionine = 2'-O-methylcytidine(1920) in 23S rRNA + S-adenosyl-L-homocysteine + H(+)
Left side:
- cytidine(1920) in 23S rRNA: GENERIC:10403; reactive part CMP residue (CHEBI:82748, position 1920)
- S-adenosyl-L-methionine [S-adenosyl-L-methionine zwitterion]: CHEBI:59789; formula C15H23N6O5S, charge 1; SMILES C[S+](CC[C@H]([NH3+])C(=O)[O-])C[C@H]1O[C@@H](n2cnc3c(N)ncnc32)[C@H](O)[C@@H]1O
Right side:
- 2'-O-methylcytidine(1920) in 23S rRNA: GENERIC:10404; reactive part 2'-O-methylcytidine 5'-phosphate residue (CHEBI:74495, position 1920)
- S-adenosyl-L-homocysteine [S-adenosyl-L-homocysteine zwitterion]: CHEBI:57856; formula C14H20N6O5S, charge 0; SMILES Nc1ncnc2c1ncn2[C@@H]1O[C@H](CSCC[C@H]([NH3+])C(=O)[O-])[C@@H](O)[C@H]1O
- H(+) [hydron]: CHEBI:15378; formula H, charge 1; SMILES [H+]
Reaction SMILES (left to right): *O[C@H]1[C@@H](O)[C@H](N2C=CC(N)=NC2=O)O[C@@H]1COP(*)(=O)[O-].C[S+](CC[C@H]([NH3+])C(=O)[O-])C[C@H]1O[C@@H](N2C=NC3=C2N=CN=C3N)[C@H](O)[C@@H]1O>>*O[C@H]1[C@@H](OC)[C@H](N2C=CC(N)=NC2=O)O[C@@H]1COP(*)(=O)[O-].NC1=NC=NC2=C1N=CN2[C@@H]1O[C@H](CSCC[C@H]([NH3+])C(=O)[O-])[C@@H](O)[C@H]1O.[H+]
Status: approved, chemically balanced.
Specific form of: a ribonucleotide in rRNA + S-adenosyl-L-methionine = a 2'-O-methylribonucleotide in rRNA + S-adenosyl-L-homocysteine + H(+) (RHEA:48628)

Enzymes curated in Swiss-Prot (3 proteins, 3 organisms):
- Campylobacter jejuni subsp. jejuni serotype O:23/36 (strain 81-176): tlyA (A0A0H3PEK7; physiological direction left-to-right; experimental; PMID:24796671, PMID:29404277)
- Mycobacterium tuberculosis (strain ATCC 25618 / H37Rv): tlyA (P9WJ63; experimental; PMID:16857584)
- Mycobacterium tuberculosis (strain CDC 1551 / Oshkosh): tlyA (P9WJ62; by similarity)

Literature: PMID:16857584, PMID:15673735

Enzyme classification: EC 2.1.1.226, 23S rRNA (cytidine(1920)-2'-O)-methyltransferase
Gene Ontology function: GO:0062105 RNA 2'-O-methyltransferase activity
Cross-references: MetaCyc RXN-12463
Rhea entry RHEA:43200.
